Pathway figure: Immune checkpoints in cardiovascular disease
Paper: The role of immune checkpoints in cardiovascular disease. Laura I. Yousif, et al. Front Pharmacol. 2022;13:989431. PMC9574006, F2
Text mining of the figure suggests these Homo sapiens genes: IFNG, STAT3, CASP7, CD80, CD86, LAG3, PDK1, FGL1
Text mining of the figure suggests these Mus musculus genes: Ifng, Stat3, Casp7, Cd80, Cd86, Pdk1, Fgl1

Caption: Downstream signaling and effect of immune checkpoint ligands PD-L1/2, CD80/86 and MHC-II in APCs. PD-1/PD-L1/2 interaction results in inhibition of apoptosis by interference with the IFN induced STAT3/CASP7 pathway. Blocking of this pathway by anti-PD-1 or anti-PD-L1/2 leads to less inhibition of the STAT3/CASP7 pathway and therefore increased apoptotic signaling in the presence of IFN signaling. CTLA-4/CD80/86 binding increases self-tolerance by inducing tryptophane catalyzation. Blocking of CTLA-4 leads to reduced tryptophane catalyzation and reduced self-tolerance. MHC-II/LAG-3 binding results in activation of the PI3K/Akt pathway leading to an increase in survival signals. Therefore, blocking LAG-3 results in less PI3K/Akt activation and a reduction in survival signals. CTLA-4, Cytotoxic T-Lymphocyte-Associated Protein four; FGL1, fibrinogen-like protein one; Gal3, Galectin three; IFN, Interferon; LSECtin, liver sinusoidal endothelial cell lectin; LAG-3, Lymphocyte Activation Gene-3; MHC-II, major histocompatibility complex II; PD-1, programmed cell death-1; PD-L1/2, programmed cell death-ligand 1/2. Created with BioRender.com.
